Pathway figure: Heterotopic Ossification: Clinical Features, Basic Researches, and Mechanical Stimulations
Paper: Heterotopic Ossification: Clinical Features, Basic Researches, and Mechanical Stimulations. Yili Xu, et al. Front Cell Dev Biol. 2022;10:770931. PMC8824234, F2
Text mining of the figure suggests these Homo sapiens genes: LRP6, LRP5, SOST, CTNNB1, SIRT1, MST1, ACVR1, RUNX2, RUNX3, SMAD1
Text mining of the figure suggests these Mus musculus genes: Lrp6, Lrp5, Sost, Ctnnb1, Sirt1, Mst1, Acvr1, Runx2, Runx3, Smad1, Smad2

Caption: Signaling pathway of HO due to mechanical stimulation: Mechanical stimulation through mTORC1 leads to an increase in Sirt1 translocation into the nucleus, followed by a decrease in SOST secretion. SOST can bind to LRP5/6 to inhibit β-catenin. Mechanical loading can also activate Runx2/3 gene expression through YAP/TAZ. Thus mechanical stimulation promotes osteogenic gene expression through mTORC1 and YAP/TAZ. Meanwhile, mechanical stimulation can inhibit PPARγ gene expression through the TGF-β pathway, thereby suppressing lipogenic differentiation. These combined effects lead to a stem cell fate shift.
